# SKI-SMAD2-SMAD4  pentameric complex

Organism: Homo sapiens

## Subunits
Ski oncogene (SKI, UniProt P12755). May play a role in terminal differentiation of skeletal muscle cells but not in the determination of cells to the myogenic lineage. Functions as a repressor of TGF-beta signaling.
Mothers against decapentaplegic homolog 2 (SMAD2, UniProt Q15796). Receptor-regulated SMAD (R-SMAD) that is an intracellular signal transducer and transcriptional modulator activated by TGF-beta (transforming growth factor) and activin type 1 receptor kinases. Binds the TRE element in the promoter region of many genes that are regulated by TGF-beta and, on formation of the SMAD2/SMAD4 complex, activates transcription. May act as a tumor suppressor in colorectal carcinoma. Positively regulates PDPK1 kinase activity by stimulating its dissociation from the 14-3-3 protein YWHAQ which acts as a negative regulator.
Mothers against decapentaplegic homolog 4 (SMAD4, UniProt Q13485). In muscle physiology, plays a central role in the balance between atrophy and hypertrophy. When recruited by MSTN, promotes atrophy response via phosphorylated SMAD2/4. MSTN decrease causes SMAD4 release and subsequent recruitment by the BMP pathway to promote hypertrophy via phosphorylated SMAD1/5/8. Acts synergistically with SMAD1 and YY1 in bone morphogenetic protein (BMP)-mediated cardiac-specific gene expression. Binds to SMAD binding elements (SBEs) (5'-GTCT/AGAC-3') within BMP response element (BMPRE) of cardiac activating regions (By similarity). Common SMAD (co-SMAD) is the coactivator and mediator of signal transduction by TGF-beta (transforming growth factor). Component of the heterotrimeric SMAD2/SMAD3-SMAD4 complex that forms in the nucleus and is required for the TGF-mediated signaling. Promotes binding of the SMAD2/SMAD4/FAST-1 complex to DNA and provides an activation function required for SMAD1 or SMAD2 to stimulate transcription. Component of the multimeric SMAD3/SMAD4/JUN/FOS complex which forms at the AP1 promoter site; required for synergistic transcriptional activity in response to TGF-beta. May act as a tumor suppressor. Positively regulates PDPK1 kinase activity by stimulating its dissociation from the 14-3-3 protein YWHAQ which acts as a negative regulator.